Drug: Aluminum lactate (JAN)
KEGG drug D01424

Properties:
Formula: C9H15AlO9
Exact mass: 294.0531
Mol weight: 294.19

Efficacy:
Antipsoriatic, Pharmaceutic aid (diluting)

Cross-references:
CAS: 18917-91-4
PubChem: 7848487
ChEBI: 31196
NIKKAJI: J268.519A
